Curated model of A. baumannii AB5075 (BioModels MODEL2406250009): Taurine and hypotaurine metabolism
Organism: Acinetobacter baumannii AB5075
5 reactions and 6 genes.
The model assigns no subsystems; reactions are grouped by the KEGG pathway of their KEGG reaction, so a group may be only a fragment of its pathway.

1. Acetate kinase, EC 2.7.2.15, 2.7.2.1
   Acetate + ATP ⇌ Acetyl phosphate + ADP  (cytosol)
   Genes: ABUW_2350 or ABUW_3395
   Rhea 11352, 11353; KEGG R00315; MetaNetX MNXR95269

2. Phosphotransacetylase, EC 2.3.1.8
   Acetyl-CoA + Phosphate ⇌ Acetyl phosphate + CoA  (cytosol)
   Genes: ABUW_3396
   Rhea 19521, 19522; KEGG R00230; MetaNetX MNXR103319

3. Glutamate dehydrogenase  NAD, EC 1.4.1.4, 1.4.1.2, 1.4.1.3
   L-Glutamate + H2O + NAD+ → 2-Oxoglutarate + H+ + NADH + Ammonium  (cytosol)
   Genes: ABUW_0350 or ABUW_2869
   Rhea 15133, 15134; KEGG R00243; MetaNetX MNXR100085

4. Taurine dioxygenase, EC 1.14.11.17
   2-Oxoglutarate + O2 + Taurine → Aminoacetaldehyde + CO2 + H+ + Sulfite + Succinate  (cytosol)
   Genes: ABUW_2379
   Rhea 15909, 15910; KEGG R05320; MetaNetX MNXR104730

5. Sulfinoalanine decarboxylase, EC 4.1.1.15, 4.1.1.29
   L-Cysteate → CO2 + Taurine  (cytosol)
   Rhea 25221, 25222; KEGG R01682; MetaNetX MNXR101032